Organism: Orientia tsutsugamushi (strain Boryong) (Rickettsia tsutsugamushi)

Sub-pathway: heme A from heme O
Step 1 of 1: Heme A synthase, gene ctaA (OTBS_1883), UniProt A5CF77, EC 1.17.99.9
  Fe(II)-heme o + 2 A + H2O => Fe(II)-heme a + 2 AH2 [RHEA:63388]
  Cofactors: heme b
  Location: Cell membrane; Multi-pass membrane protein
  Function: Catalyzes the conversion of heme O to heme A by two successive hydroxylations of the methyl group at C8. The first hydroxylation forms heme I, the second hydroxylation results in an unstable dihydroxymethyl group, which spontaneously dehydrates, resulting in the formyl group of heme A.
  Evidence for the pathway: by sequence model

Pathway: heme A biosynthesis (porphyrin-containing compound metabolism) in Orientia tsutsugamushi (strain Boryong) (Rickettsia tsutsugamushi).
